Complex: ADORA2B-SNAP23-VAMP2 complex, adenosine-stimulated
Species: Homo sapiens
Database: CORUM
Functions: G protein-coupled adenosine receptor signaling pathway; G protein-coupled receptor signaling pathway; G protein-coupled purinergic nucleotide receptor signaling pathway
Drugs: In cells stimulated with apical or basolateral adenosine, the study demonstrates a complex consisting of VAMP-2, soluble NEM-sensitive factor attachment protein (SNAP)-23, and adenosine A2b (A2b) receptor that is coimmunoprecipitated in cells stimulated with adenosine within 5 min and is no longer detected within 15 min (PMID: 15256361).
Cell line: colonic epithelial cell line T84
Purification: coimmunoprecipitation
Reference: PMID 15256361

Subunits (3):
- ADORA2B (adenosine A2b receptor): Adenosine receptor A2b
- SNAP23 (synaptosome associated protein 23): Synaptosomal-associated protein 23
- VAMP2 (vesicle associated membrane protein 2): Vesicle-associated membrane protein 2
